Organism: Homo sapiens
Type: enzyme
EC: 3.4.24.-
Location: Isoform 2:Secreted
General function: Involved in metalloendopeptidase activity
Specific function: Probable zinc protease. May mediate cell-cell or cell- matrix interactions. Isoform 2 displays alpha-secretase activity for APP
Domains: Pep_M12B_propep (PF01562), Reprolysin (PF01421), ADAM_CR (PF08516), Disintegrin (PF00200)

## Associated metabolites
Clotrimazole

## Gene Ontology
Function: metalloendopeptidase activity; peptidase activity; peptidase activity, acting on l-amino acid peptides; endopeptidase activity; cation binding; ion binding; metal ion binding; binding; catalytic activity; hydrolase activity; transition metal ion binding; zinc ion binding
Process: metabolic process; macromolecule metabolic process; proteolysis; protein metabolic process

## References
PMID 15489334, PMID 18669648, PMID 17081983, PMID 18083107, PMID 19534553, PMID 7584026, PMID 8647900, PMID 8809033, PMID 12054541, PMID 9016778, PMID 19409519

Protein: Disintegrin and metalloproteinase domain-containing protein 9 (gene ADAM9, UniProt Q13443, HMDBP09206, locus 8p11.22); also called ADAM 9, Cellular disintegrin-related protein, Meltrin-gamma, Metalloprotease/disintegrin/cysteine-rich protein 9, Myeloma cell metalloproteinase